Caption: Bone metastasis from PC mainly occurs via blood, where multiple signaling pathways are involved. Focus on the AKT signaling pathway, which has a remarkable relationship with autophagy, and TGF-β signaling pathway, which can induce EMT formation and release Smad protein to promote tumor metastasis.
Paper: Autophagy provides a conceptual therapeutic framework for bone metastasis from prostate cancer. YouZhi Wang, et al. Cell Death Dis. 2021 Oct;12(10):909. PMC8492756, F3
Pathway figure: Mechanism of metastasis via blood in advanced bone metastasis from PC
